SPTSSA: pathway-derived functional interactions
Reactome functional interaction network. Organism: Homo sapiens.

SPTSSA is functionally linked, without direction, to [same complex] SPTLC1, SPTLC2, SPTLC3.
SPTSSA is inhibited by (-) [inhibition] ORMDL1, ORMDL2, ORMDL3.